Organism: Bacillus anthracis

Member: Phosphate acyltransferase, gene plsX (BA_3991), UniProt Q81WI5, EC 2.3.1.274
  a fatty acyl-[ACP] + phosphate = an acyl phosphate + holo-[ACP] [RHEA:42292]
  Location: Cytoplasm
  Function: Catalyzes the reversible formation of acyl-phosphate (acyl-PO(4)) from acyl-[acyl-carrier-protein] (acyl-ACP). This enzyme utilizes acyl-ACP as fatty acyl donor, but not acyl-CoA.
  Evidence for the pathway: by sequence model
Member: Glycerol-3-phosphate acyltransferase 1, gene plsY1 (BA_2467), UniProt Q81QF8, EC 2.3.1.275
  an acyl phosphate + sn-glycerol 3-phosphate = a 1-acyl-sn-glycero-3-phosphate + phosphate [RHEA:34075]
  Location: Cell membrane; Multi-pass membrane protein
  Evidence for the pathway: by sequence model
Member: Glycerol-3-phosphate acyltransferase 2, gene plsY2 (BA_3374), UniProt Q81N43, EC 2.3.1.275
  an acyl phosphate + sn-glycerol 3-phosphate = a 1-acyl-sn-glycero-3-phosphate + phosphate [RHEA:34075]
  Location: Cell membrane; Multi-pass membrane protein
  Evidence for the pathway: by sequence model
Member: Glycerol-3-phosphate acyltransferase 3, gene plsY3 (BA_3665), UniProt Q81Y92, EC 2.3.1.275
  an acyl phosphate + sn-glycerol 3-phosphate = a 1-acyl-sn-glycero-3-phosphate + phosphate [RHEA:34075]
  Location: Cell membrane; Multi-pass membrane protein
  Evidence for the pathway: by sequence model

Pathway: phospholipid metabolism (lipid metabolism) in Bacillus anthracis.
